Cytosolic and nuclear recognition of virus and viral evasion
Cytosolic and nuclear recognition of virus and viral evasion. Siji Li, et al. Mol Biomed. 2021 Dec;2:30. PMC8607372, F1

Cytosolic viral RNA sensing. The RLR family members MDA5 and RIG-I preferentially recognize long dsRNA and 5′- triphosphate short dsRNA, respectively. RIG-I can also recognize circular RNA synthesized in vitro and derived from virus. After RNA ligand binding, RIG-I and MDA5 undergo conformational changes that expose N-terminal CARDs to mediate downstream signaling. Riplet/TRIM25 or TRIM65-mediated K63-linked ubiquitination induces RIG-I and MDA5 activation, respectively. Both RIG-I and MDA5 can interact with MAVS on the outer membrane of mitochondria and activate MAVS to form signal platform, which further activates NFκB via the IKK complex or IRF3 via TBK1. DHX58 is reported to facilitate MDA5 activation, whereas it drives the inactivation of RIG-I. Besides, DDX1-DDX21-DHX36 complex recognizes viral dsRNA and activates TRIF pathway. DDX19A senses viral RNA and activates NLRP3 inflammasome. DHX33 senses cytosolic viral dsRNA and interacts with MAVS to activate innate immune signaling. DDX60 is needed for the activation of RIG-I by binding to viral RNA. ADAR1 recognizes viral dsRNA suppresses dsRNA-induced signaling. LRRFIP1 recognizes dsRNA and L. monocytogenes dsDNA. Moreover, IFIT1 and IFIT5 can recognize 5′- triphosphate ssRNA

Automatic matches of the figure's words to Homo sapiens gene names (unchecked): CTD, DDX60, TRIM25, DHX58, DHX33, TBK1, MAVS, IRF3, TRIM65, LRRFIP1, DDX19A, NLRP3, IFIT5, IFIT1
Automatic matches of the figure's words to Mus musculus gene names (unchecked): Ddx60, Trim25, Dhx58, Dhx33, Tbk1, Mavs, Irf3, Trim65, Lrrfip1, Ddx19a, Nlrp3, Ifit1
